Caption: Benzoic acid and related compounds metabolic pathway in A. niger. Black arrows represent observed A. niger metabolic pathways and boxes near an arrow represent the enzymes catalyzing the reactions. Pathways that were not observed in A. niger but in other Aspergilli are marked with green (A. japonicus), blue (A. flavus), orange (A. fumigatus) or red (A. sojae) arrows
Paper: An Updated Perspective on the Aromatic Metabolic Pathways of Plant-Derived Homocyclic Aromatic Compounds in Aspergillus niger. Ronnie J. M. Lubbers, et al. Microorganisms. 2025 Aug;13(8). PMC12388069, F3
Pathway figure: Benzoic acid and related compounds metabolic pathway in A
